# PP2948 regulon

Organism: Azotobacter vinelandii AvOP
Source: RegPrecise 3
Regulator type: Transcription factor
Size: 1 genes in 1 operons
Method: comparative genomics reconstruction; positions are relative to the first gene's start codon

Regulated operons:
- COG697. Site: AACTGTACTGG-(8)-ACATAACAGTT-(6)-AATTGTGTTGG at -110 (score 13.8). Genes: COG697 (Avin_48150): Permease of the drug/metabolite transporter (DMT) superfamily, COG697(RhaT).

Regulator family: GntR/MocR
Regulator locus tag: Avin_48160
Regulog: PP2948 - Pseudomonadaceae
